Screening for maps of metabolic pathways involved in key differentially expressed metabolites
Coral-Associated Bacteria Provide Alternative Nitrogen Source for Symbiodiniaceae Growth in Oligotrophic Environment. Yawen Liu, et al. Microorganisms. 2025 Apr;13(4). PMC12029909, F5

(a) Screening for maps of metabolic pathways involved in key differentially expressed metabolites. The pathway map includes mainly glycolysis, TCA cycle, Calvin cycle, biosynthesis of amino acids, glutathione metabolism, and inositol phosphate metabolism. Full name corresponds to the abbreviation in the Supplementary Materials. (b–n) Cylindrical chart of the content changes of 13 differentially expressed metabolites. Data are presented as the mean and SD. Statistical analysis was performed using the Student’s t-test. (n = 6, * p < 0.05; ** p < 0.01; *** p < 0.001; **** p < 0.0001)

Candidate Homo sapiens genes, from OCR of the figure and alias matching: MAL, CIT, APP
